Regulon: GcvA regulon
Species: Escherichia coli str. K-12 substr. MG1655
Database: RegPrecise 3
Biological process: Glycine metabolism
Effector: Glycine
Regulator family: LysR
Regulator locus tag: b2808
Regulog: GcvA - Enterobacteriales
Regulator type: Transcription factor
Regulation mode: dual
Size: 4 genes in 2 operons
Method: comparative genomics reconstruction; positions are relative to the first gene's start codon

Regulated operons:
- gcvT-gcvH-gcvP. Sites: TTGAAATAAACTAAT at -370 (score 5.3); ATTATATTTTCTAAT at -338 (score 5.1). Genes: gcvT (b2905): Aminomethyltransferase (glycine cleavage system T protein) (EC 2.1.2.10); gcvH (b2904): Glycine cleavage system H protein; gcvP (b2903): Glycine dehydrogenase [decarboxylating] (glycine cleavage system P protein) (EC 1.4.4.2).
- gcvA. Site: ATTAAAAAAACTAAT at -71 (score 5.5). Genes: gcvA (b2808): Glycine cleavage system transcriptional activator GcvA.
